MAPK signaling pathway - yeast in Ogataea polymorpha
Subsystem of hanpo-GEM, a genome-scale metabolic model of Ogataea polymorpha. It holds 6 reactions and 11 genes.

- UDP-D-glucose [cytoplasm] -> (1->3)-beta-D-glucan [cell envelope] + H+ [cytoplasm] + UDP [cytoplasm]. 1,3-beta-glucan synthase (EC 2.4.1.34), encoded by (Hanpo2_15687 or Hanpo2_75503 or Hanpo2_93573) or (Hanpo2_15687 or Hanpo2_75503 or Hanpo2_93573) or ((Hanpo2_15687 or Hanpo2_75503 or Hanpo2_93573) and (Hanpo2_85337 or Hanpo2_87824)). PMID 7649185.
- 2 hydrogen peroxide -> 2 H2O + oxygen in the cytoplasm. catalase (EC 1.11.1.6), encoded by Hanpo2_95533. PMID 3536508.
- 2 hydrogen peroxide -> 2 H2O + oxygen in the peroxisome. catalase (EC 1.11.1.6), encoded by Hanpo2_95533. PMID 9931255.
- dihydroxyacetone phosphate + H+ + NADH -> glycerol 3-phosphate + NAD in the cytoplasm. glycerol-3-phosphate dehydrogenase (NAD) (EC 1.1.1.8), encoded by Hanpo2_16566. PMID 8196651.
- dihydroxyacetone phosphate + H+ + NADH -> glycerol 3-phosphate + NAD in the mitochondrion. glycerol-3-phosphate dehydrogenase (NAD) (EC 1.1.1.8), encoded by Hanpo2_16566.
- H+ + methylglyoxal + NADPH -> (S)-lactaldehyde + NADP(+) in the cytoplasm. L-lactaldehyde:NADP+ 1-oxidoreductase (EC 1.1.1.-, 1.1.1.21, 1.1.1.265, 1.1.1.283), encoded by Hanpo2_15624 or Hanpo2_16387 or Hanpo2_17034 or Hanpo2_86569. PMID 12722185.